MNXR121081: reaction in the MetaNetX namespace

Reaction: 2-methyl-butan-2,3-diol + NADP(+) + H2O = H(+) + 2-methylbutan-2-ol + O2 + NADPH
Mass and charge balanced.
EC numbers: 1.14.13.M41

The same reaction in each source database:
- MetaCyc RXN-17668: tert-amyl alcohol + dioxygen + NADPH + H+ = 2-methyl-butan-2,3-diol + NADP+ + H2O
- ModelSEED rxn44779: NADPH + O2 + H+ + 2-methyl-2-butanol = H2O + NADP + 2-methyl-butan-2,3-diol
